endomorphin 1
Mus musculus, Comparative Toxicogenomics Database, MeSH C105293

Endomorphin 1 affects the activity of protein:
- Oprm1 (PMID 11726782)

Interactions in context:
- [naloxonazine binds to and results in decreased activity of OPRM1 protein] which results in decreased susceptibility to endomorphin 1 (PMID 11726782)

Effects on cell and tissue processes:
- endomorphin 1 results in decreased cellular metabolic process, in Hepatocytes, Cell Line, Transformed (PMID 39862944)
